Reaction catalysed:
- L-lysine + NADPH + O2 = N(6)-hydroxy-L-lysine + NADP(+) + H2O
Rhea reactions: L-lysine + NADPH + O2 = N(6)-hydroxy-L-lysine + NADP(+) + H2O (RHEA:23228)
Cofactors recorded on its proteins: FAD (6)
Pathways recorded on its proteins:
- Siderophore biosynthesis; mycobactin biosynthesis (5)
- Siderophore biosynthesis; aerobactin biosynthesis (1)

Swiss-Prot proteins (6 in 6 organisms):
- Escherichia coli: iucD (P11295)
- Mycobacterium bovis (strain ATCC BAA-935 / AF2122/97): mbtG (Q7TYQ9)
- Mycobacterium sp. (strain MCS): mbtG (Q1B6B3)
- Mycobacterium tuberculosis (strain ATCC 25618 / H37Rv): mbtG (P9WKF7)
- Mycobacterium tuberculosis (strain CDC 1551 / Oshkosh): mbtG (P9WKF6)
- Mycolicibacterium paratuberculosis (strain ATCC BAA-968 / K-10) (Mycobacterium paratuberculosis): mbtG (Q73XY8)

This is EC 1.14.13.59, L-lysine N(6)-monooxygenase (NADPH).
Other names: lysine N(6)-hydroxylase
Class: Oxidoreductases (EC 1.-.-.-) > Acting on paired donors, with incorporation or reduction of molecular oxygen. The oxygen incorporated need not be derived from O2 (EC 1.14.-.-) > With NADH or NADPH as one donor, and incorporation of one atom of oxygen (EC 1.14.13.-)
Comments:
- The enzyme from strain EN 222 of Escherichia coli is highly specific for L-lysine; L-ornithine and L-homolysine are, for example, not substrates.
